PKM
Organism: Homo sapiens
Identifier: P14618
Protein name: Pyruvate kinase PKM

Regulation collected from pathway and interaction resources:
1. MAPK1 (Mitogen-activated protein kinase 1) acts on PKM [PhosphoSite, REACH, RLIMS-P, Sparser, iPTMnet; PMID 23178880, 23791887, 23880164, 25064846, 27148264, 27249540, 27308628, 28597070, 31178738, 31924651, 32078667, 34185676]
2. CDK6 (Cyclin-dependent kinase 6) inhibits PKM [PhosphoSite, REACH, SIGNOR, Sparser; PMID 23178880, 25446258, 28607489, 29229835, 32078667, 32989054, 34185676]
3. PIM2 (Serine/threonine-protein kinase pim-2) activates PKM [PhosphoSite, REACH, RLIMS-P, SIGNOR, Sparser, iPTMnet; PMID 24142698, 25064846, 26959741, 27045080, 29262861, 30087897]
4. MAPK8 (Mitogen-activated protein kinase 8) activates PKM [PhosphoSite, REACH, RLIMS-P, SIGNOR, Sparser, iPTMnet; PMID 26258887, 27148264, 27308628, 30087897, 32195169]
5. PIN1 (Peptidyl-prolyl cis-trans isomerase NIMA-interacting 1) acts on PKM [HINT, Lit-BM-17, REACH; PMID 16055720, 23178880, 21900206, 27485204, 30333907]
6. ALK (ALK tyrosine kinase receptor) acts on PKM [REACH, RLIMS-P, Sparser, iPTMnet; PMID 23814019, 26975375, 27148264, 28414323]
7. ATM (Serine-protein kinase ATM) acts on PKM [PhosphoSite, REACH, SPIKE, Sparser; PMID 29262861, 30297868, 33834022, 17525332]
8. AKT1 (RAC-alpha serine/threonine-protein kinase) acts on PKM [PhosphoSite, REACH, Sparser; PMID 27340866, 34359752, 33324209]
9. ARAF (Serine/threonine-protein kinase A-Raf) acts on PKM [HPRD, Lit-BM-17, PhosphoPoint, SPIKE; PMID 12620389, 25241761, 17145710]
10. EGFR (Epidermal growth factor receptor) inhibits PKM [PhosphoSite, REACH, SIGNOR, Sparser, iPTMnet; PMID 26759242, 23880164]
11. HIF1A (Hypoxia-inducible factor 1-alpha) activates PKM [ACSN, Wang; PMID 15379897, 8089148]
12. RAF1 (RAF proto-oncogene serine/threonine-protein kinase) acts on PKM [HPRD, PhosphoPoint, SPIKE; PMID 12620389, 17145710]
13. ACP1 (Low molecular weight phosphotyrosine protein phosphatase) activates PKM [SIGNOR; PMID 30251652]
14. ARNT+HIF1A complex activates PKM [SPIKE; PMID 14517667]
15. AURKB (Aurora kinase B) acts on PKM [PhosphoSite, RLIMS-P, iPTMnet; PMID 25412762]
16. CCND3+CDK6 complex inhibits PKM [SIGNOR; PMID 28607489]
17. CDC25A (M-phase inducer phosphatase 1) activates PKM [SIGNOR; PMID 27485204]
18. CDK1 (Cyclin-dependent kinase 1) acts on PKM [PhosphoSite, Sparser; PMID 34185676]
19. DAPK1 (Death-associated protein kinase 1) activates PKM [SPIKE; PMID 21725354]
20. EEF2K (Eukaryotic elongation factor 2 kinase) acts on PKM [PhosphoSite, Sparser; PMID 32054489]
21. EGLN3 (Prolyl hydroxylase EGLN3) activates PKM [SIGNOR; PMID 21620138]
22. GSK3B (Glycogen synthase kinase-3 beta) acts on PKM [PhosphoSite, REACH; PMID 29262861]
23. PTPN6 (Tyrosine-protein phosphatase non-receptor type 6) inhibits PKM [SIGNOR; PMID 26959741]
24. TRIB2 (Tribbles homolog 2) activates PKM [SIGNOR; PMID 35790734]
25. Signalling regulators without a cited paper, each activates PKM: ARNT, LYN, PTK2B, STK3, WEE1, YES1 [Wang]; CDK4, FGFR2, SCYL2 [PhosphoNetworks, Wang]
26. Signalling regulators without a cited paper, each acts on PKM: CDK5, MAPK3 [PhosphoSite]
27. Signalling regulators without a cited paper, each inhibits PKM: PRKACA [KEGG]
28. CREB1 (Cyclic AMP-responsive element-binding protein 1) induces transcription of PKM [SIGNOR; PMID 16308421, 20577053]
29. SREBF1 (Sterol regulatory element-binding protein 1) induces transcription of PKM [SIGNOR; PMID 16308421, 20577053]
30. AR (Androgen receptor) regulates transcription of PKM [HTRIdb; PMID 20610535]
31. EPAS1 (Endothelial PAS domain-containing protein 1) regulates transcription of PKM [ARACNe-GTEx, PAZAR, ReMap, DoRothEA confidence B; PMID 20061373]
32. FOXP3 (Forkhead box protein P3) regulates transcription of PKM [HTRIdb; PMID 20554955]
33. HIF1A (Hypoxia-inducible factor 1-alpha) induces transcription of PKM [ARACNe-GTEx, DoRothEA-A, HTRIdb, IntAct, KEGG, DoRothEA confidence A; PMID 19828020]
34. NEUROG1 (Neurogenin-1) induces transcription of PKM [ExTRI, NTNU.Curated; PMID 17259180]
35. PPARG (Peroxisome proliferator-activated receptor gamma) represses transcription of PKM [ExTRI, NTNU.Curated; PMID 23130662]
36. SP3 (Transcription factor Sp3) induces transcription of PKM [ExTRI, TFactS; PMID 10748033]
37. ZBTB7A (Zinc finger and BTB domain-containing protein 7A) represses transcription of PKM [ExTRI, TRRUST, DoRothEA confidence D; PMID 25184678]
38. Transcription factors without a cited paper, each regulates transcription of PKM: MYC [KEGG, ReMap, RegNetwork, TRED, DoRothEA confidence A]
39. hsa-miR-133b targets the mRNA of PKM [miR2Disease, miRTarBase, miRecords; PMID 27073574, 28641694, 18464261]
40. hsa-miR-122a;hsa-miR-122 targets the mRNA of PKM [miRTarBase; PMID 24466275]
41. hsa-miR-326 targets the mRNA of PKM [miRTarBase, ncRDeathDB; PMID 20667897]
42. hsa-miR-330-5p targets the mRNA of PKM [miRTarBase; PMID 31956955]
43. hsa-miR-489-3p targets the mRNA of PKM [miRTarBase; PMID 34868902]
44. Dephosphorylation at Ser37 by CDC25A [SIGNOR; PMID 27485204]
45. Phosphorylation at Ser37 by MAPK1 [PhosphoSite, REACH, RLIMS-P, Sparser; PMID 23178880, 23791887, 23880164, 25064846, 27148264, 27249540, 27308628, 28597070, 31178738, 31924651, 32078667, 34185676]; CDK6 [PhosphoSite, REACH, SIGNOR, Sparser; PMID 34185676, 28607489]; CCND3 [PhosphoSite, REACH, SIGNOR, Sparser; PMID 34185676, 28607489]; TRIB2 [SIGNOR; PMID 35790734]; CDK1 [PhosphoSite, Sparser; PMID 34185676]; MAPK3 [PhosphoSite]; CDK5 [PhosphoSite]; AKT1 [PhosphoSite]
46. Phosphorylation at Thr45 by AURKB [PhosphoSite, RLIMS-P; PMID 25412762]
47. Phosphorylation at Ser97 by AKT1 [PhosphoSite]
48. Phosphorylation at Ser100 by CHEK2 [PhosphoSite, REACH; PMID 34244606]
49. Dephosphorylation at Tyr105 by PTPN6 [SIGNOR; PMID 26959741]
50. Phosphorylation at Thr129 by EEF2K [PhosphoSite, Sparser; PMID 32054489]
51. Phosphorylation at Tyr148 by EGFR [PhosphoSite, REACH, SIGNOR, Sparser; PMID 26759242]
52. Phosphorylation at Ser202 by AKT1 [PhosphoSite, REACH, Sparser; PMID 27340866, 33324209]
53. Phosphorylation at Thr328 by ATM [PhosphoSite, REACH, Sparser; PMID 30297868, 33834022]; GSK3B [PhosphoSite, REACH; PMID 29262861]
54. Phosphorylation at Thr365 by MAPK8 [PhosphoSite, REACH, RLIMS-P, SIGNOR, Sparser; PMID 26258887, 27148264, 27308628, 30087897, 32195169]
55. Hydroxylation at Pro403 by EGLN3 [SIGNOR; PMID 21620138]
56. Hydroxylation at Pro408 by EGLN3 [SIGNOR; PMID 21620138]
57. Phosphorylation at Thr454 by PIM2 [PhosphoSite, REACH, RLIMS-P, SIGNOR, Sparser; PMID 24142698, 25064846, 26959741, 27045080, 29262861, 30087897]
58. Binding partners, no direction known: EXOSC5 [HPRD, SPIKE; PMID 15231747, 16189514]; HERC1 [HPRD, Lit-BM-17; PMID 12650930]; NDRG1 [HPRD, SPIKE; PMID 17220478, 17145710]; OLFM2 [HPRD, SPIKE; PMID 16169070]; PKM [DIP, HINT, HPRD; PMID 23064226, 11960989, 15996096, 18337815, 22922757, 22999886, 23530218, 23622982, 25645022, 28511909, 29182273, 29748232, 30911680, 31386812, 31877353, 32144209, 33453989, 36897854, 2813362]; SETD2 [KEGG]; TRIM63 [HINT, HPRD, Lit-BM-17; PMID 15967462, 18468620]

Intercellular roles and location: extracellular, intracellular, receptor